Caption: Mevalonate pathway as an important metabolic pathway: The mevalonate pathway is regulated by HMG CoA reductase (HMGCR), and this enzyme is targeted by statins to decrease plasma cholesterol. Fibrates target the mevalonate pathway by inhibiting acetoacetyl coenzyme A. This reverses the effects of cholesterol to inhibit cell proliferation and trigger apoptotic parameters. Downregulating the pathway also suppresses production of farnesyl pyrophosphate and geranylgeranyl phosphate to inhibit the invasive properties of cancer cells. T-bars in red denote inhibition.
Paper: Curbing Lipids: Impacts ON Cancer and Viral Infection. Anika Dutta, et al. Int J Mol Sci. 2019 Feb;20(3):644. PMC6387424, F3
Pathway figure: Mevalonate pathway as an important metabolic pathway: The mevalonate pathway is regulated by HMG CoA reductase (HMGCR), and this enzyme is targeted by statins to decrease plasma cholesterol
